# 6-deoxyerythronolide B synthase EryAIII
KEGG ortholog K24564
Symbol: eryAIII
EC: 2.3.1.94

## Reactions catalysed
- Propanoyl-CoA + 6 (S)-Methylmalonyl-CoA + 6 NADPH + 6 H+ <=> 6-Deoxyerythronolide B + 7 CoA + 6 CO2 + H2O + 6 NADP+ (R00918)

## Pathways
- Biosynthesis of 12-, 14- and 16-membered macrolides (map00522)
- Type I polyketide structures (map01052)
- Metabolic pathways (map01100)

## Modules
- Erythromycin biosynthesis, propanoyl-CoA + methylmalonyl-CoA => deoxyerythronolide B => erythromycin A/B (M00774)

## Functional classification
- KEGG Orthology (KO) > Brite Hierarchies > Protein families: metabolism > Polyketide biosynthesis proteins
- Enzymes > 2. Transferases > 2.3  Acyltransferases > 2.3.1  Transferring groups other than aminoacyl groups > 2.3.1.94  6-deoxyerythronolide-B synthase
- Polyketide biosynthesis proteins > Polyketide synthase (PKS) > Modular type I PKS > cis-AT PKS > Erythronolide PKS

## Cross-references
- GO: 0047879

## References
- Caffrey P et al. Identification of DEBS 1, DEBS 2 and DEBS 3, the multienzyme polypeptides of the erythromycin-producing polyketide synthase from Saccharopolyspora erythraea. FEBS Lett 304:225-8 (1992) PMID:1618327
- Staunton J and Wilkinson B. Biosynthesis of Erythromycin and Rapamycin. Chem Rev 97:2611-2630 (1997) doi:10.1021/cr9600316
